RHEA:41784: ganglioside GA1 (d18:1(4E)/18:0) + CMP-N-acetyl-beta-neuraminate = ganglioside GM1 (d18:1(4E)/18:0) + CMP + H(+)

Left side:
- ganglioside GA1 (d18:1(4E)/18:0) [β-D-galactosyl-(1→3)-N-acetyl-β-D-galactosaminyl-(1→4)-β-D-galactosyl-(1→4)-β-D-glucosyl-(1↔1')-N-stearoylsphingosine]: CHEBI:78484; formula C62H114N2O23, charge 0; SMILES CCCCCCCCCCCCC/C=C/[C@@H](O)[C@H](CO[C@@H]1O[C@H](CO)[C@@H](O[C@@H]2O[C@H](CO)[C@H](O[C@@H]3O[C@H](CO)[C@H](O)[C@H](O[C@@H]4O[C@H](CO)[C@H](O)[C@H](O)[C@H]4O)[C@H]3NC(C)=O)[C@H](O)[C@H]2O)[C@H](O)[C@H]1O)NC(=O)CCCCCCCCCCCCCCCCC
- CMP-N-acetyl-beta-neuraminate [CMP-N-acetyl-β-neuraminate(2−)]: CHEBI:57812; formula C20H29N4O16P, charge -2; SMILES CC(=O)N[C@H]1[C@H]([C@H](O)[C@H](O)CO)O[C@](OP(=O)([O-])OC[C@H]2O[C@@H](n3ccc(N)nc3=O)[C@H](O)[C@@H]2O)(C(=O)[O-])C[C@@H]1O
Right side:
- ganglioside GM1 (d18:1(4E)/18:0) [ganglioside GM1(1−)]: CHEBI:73110; formula C73H130N3O31, charge -1; SMILES CCCCCCCCCCCCC/C=C/[C@@H](O)[C@H](CO[C@@H]1O[C@H](CO)[C@@H](O[C@@H]2O[C@H](CO)[C@H](O[C@@H]3O[C@H](CO)[C@H](O)[C@H](O[C@@H]4O[C@H](CO)[C@H](O)[C@H](O)[C@H]4O)[C@H]3NC(C)=O)[C@H](O[C@]3(C(=O)[O-])C[C@H](O)[C@@H](NC(C)=O)[C@H]([C@H](O)[C@H](O)CO)O3)[C@H]2O)[C@H](O)[C@H]1O)NC(=O)CCCCCCCCCCCCCCCCC
- CMP [cytidine 5'-monophosphate(2−)]: CHEBI:60377; formula C9H12N3O8P, charge -2; SMILES Nc1ccn([C@@H]2O[C@H](COP(=O)([O-])[O-])[C@@H](O)[C@H]2O)c(=O)n1
- H(+) [hydron]: CHEBI:15378; formula H, charge 1; SMILES [H+]
Reaction SMILES (left to right): CCCCCCCCCCCCC/C=C/[C@@H](O)[C@H](CO[C@@H]1O[C@H](CO)[C@@H](O[C@@H]2O[C@H](CO)[C@H](O[C@@H]3O[C@H](CO)[C@H](O)[C@H](O[C@@H]4O[C@H](CO)[C@H](O)[C@H](O)[C@H]4O)[C@H]3NC(C)=O)[C@H](O)[C@H]2O)[C@H](O)[C@H]1O)NC(=O)CCCCCCCCCCCCCCCCC.[H][C@@]1([C@H](O)[C@H](O)CO)O[C@](OP(=O)([O-])OC[C@H]2O[C@@H](N3C=CC(N)=NC3=O)[C@H](O)[C@@H]2O)(C(=O)[O-])C[C@H](O)[C@H]1NC(C)=O>>[H][C@@]1([C@H](O)[C@H](O)CO)O[C@@](O[C@@H]2[C@@H](O)[C@H](O[C@H]3[C@H](O)[C@@H](O)[C@H](OC[C@H](NC(=O)CCCCCCCCCCCCCCCCC)[C@H](O)/C=C/CCCCCCCCCCCCC)O[C@@H]3CO)O[C@H](CO)[C@@H]2O[C@@H]2O[C@H](CO)[C@H](O)[C@H](O[C@@H]3O[C@H](CO)[C@H](O)[C@H](O)[C@H]3O)[C@H]2NC(C)=O)(C(=O)[O-])C[C@H](O)[C@H]1NC(C)=O.NC1=NC(=O)N([C@@H]2O[C@H](COP(=O)([O-])[O-])[C@@H](O)[C@H]2O)C=C1.[H+]
Status: approved, chemically balanced.

Enzymes curated in Swiss-Prot (5 proteins, 5 organisms):
- Homo sapiens (Human): ST3GAL5, Lactosylceramide alpha-2,3-sialyltransferase (Q9UNP4; physiological direction left-to-right; experimental; PMID:16934889)
- Bos taurus (Bovine): ST3GAL5, Lactosylceramide alpha-2,3-sialyltransferase (Q70D51; physiological direction left-to-right; by similarity)
- Mus musculus (Mouse): St3gal5, Lactosylceramide alpha-2,3-sialyltransferase (O88829; physiological direction left-to-right; by similarity)
- Pan troglodytes (Chimpanzee): ST3GAL5, Lactosylceramide alpha-2,3-sialyltransferase (Q6KB55; physiological direction left-to-right; by similarity)
- Rattus norvegicus (Rat): St3gal5, Lactosylceramide alpha-2,3-sialyltransferase (Q68G12; physiological direction left-to-right; by similarity)

Literature: PMID:16934889
